KLK12 (kallikrein-related peptidase 12)
Signalling relations curated in SPIKE. Organism: Homo sapiens.

Member of: Kallikreins (family)